Type: protein
Organism: Homo sapiens

Targets:
[this protein] down-regulates Inflammation (phenotype) (indirect). PMID 23488800
[this protein] up-regulates the activity of FLNA by binding. PMID 26460884
[this protein] down-regulates the activity of AGTR1 by binding. PMID 15809376

Regulator: MAS1
Identifier: P04201
Protein name: Proto-oncogene Mas